Organism: Oryza sativa subsp. japonica (Rice)

Member: Ferredoxin--nitrite reductase, chloroplastic, gene Os01g0357100, UniProt Q42997, EC 1.7.7.1
  6 oxidized [2Fe-2S]-[ferredoxin] + NH4(+) + 2 H2O = nitrite + 6 reduced [2Fe-2S]-[ferredoxin] + 8 H(+) [RHEA:18041]
  Cofactors: siroheme, [4Fe-4S] cluster
  Location: Plastid, chloroplast

Pathway: nitrate reduction (assimilation) (nitrogen metabolism) in Oryza sativa subsp. japonica (Rice).
